VBP1 (Homo sapiens): relations recorded in Comparative Toxicogenomics Database
Gene-to-gene relations here were derived automatically, often by joining two papers through a shared chemical. They need not mean that one gene acts on the other.

VBP1 has its expression controlled by FGF2 [PMID 37664457].
VBP1 has its state changed by OGA.
VBP1 is affected by 17beta-estradiol [PMID 21453500]; 4,4'-sulfonyldiphenol [PMID 34186270]; L-methionine [PMID 17116298]; Resveratrol [PMID 23557933]; aflatoxin M1 [PMID 30928695]; benzo[a]pyrene [PMID 27901495]; bisphenol A [PMID 25181051, 29275510, 34186270, 37567409]; cadmium atom [PMID 35301059]; dicrotophos [PMID 28302478]; doxorubicin [PMID 29803840]; enzyme inhibitor [PMID 23301498]; homocysteine [PMID 17116298]; ivermectin [PMID 32959892]; nickel sulfate [PMID 22714537]; potassium chromate [PMID 22714537]; rotenone [PMID 33512557]; sodium arsenite [PMID 12016162, 29361514]; valproic acid [PMID 25979313, 29154799].